Molecular convergence of GSDMD‐dependent pyroptotic signaling in peripheral neuropathy
Pyroptosis in Peripheral Neuropathy: From Molecular Mechanisms to Therapeutic Targeting. Jinhuan Wei, et al. CNS Neurosci Ther. 2026 Jan;32(1). PMC12828674, F2

Molecular convergence of GSDMD‐dependent pyroptotic signaling in peripheral neuropathy. This schematic illustrates the principal molecular pathways through which gasdermin D (GSDMD)‐mediated pyroptosis is activated, highlighting its role in the development of peripheral neuropathy. The figure delineates canonical (inflammasome‐dependent) and noncanonical pathways, showing how diverse stimuli converge on GSDMD cleavage. Proteolytic release of the GSDMD N‐terminal fragment (GSDMD‐NT) leads to oligomerization and plasma membrane pore formation, resulting in lytic cell death and release of pro‐inflammatory cytokines interleukin‐1β (IL‐1β) and interleukin‐18 (IL‐18). The numerically annotated pathways (1–10) represent distinct triggers and their primary signaling routes to GSDMD activation. Pathways with direct evidence in PN: ① Initial insults, including mechanical injury (e.g., CCI, crush), metabolic stress (e.g., high‐fat diet), inflammatory challenges (e.g., burn, CFA), and exercise, are established triggers of inflammasome‐mediated pyroptosis in PN models. ② Damage‐associated molecular patterns (DAMPs) and pathogen‐associated molecular patterns (PAMPs) engage pattern recognition receptors (NLRP3, NLRBs, NLRCs, AIM2), leading to inflammasome assembly and caspase‐1 activation. Experimentally validated in PN models. Pathways with emerging or indirect evidence in PNS contexts: ③ Caspase‐8‐mediated inflammasome priming: A subset of DAMPs/PAMPs can activate caspase‐8, which in turn can promote the activation of the canonical inflammasome pathway. PNS‐specific mechanisms need further investigation. ④ Direct caspase‐8 cleavage of GSDMD: Activated caspase‐8 can directly cleave and activate GSDMD. Its significance in PN remains exploratory, but it is a mechanism of interest. Pathways established in other systems with potential relevance to PN: ⑤ TNF signaling: TNF leads to caspase‐8 activation and subsequent GSDMD cleavage. This pathway's role in PNS is currently supported by indirect evidence from Alzheimer's disease (AD) models and requires further direct validation in peripheral nerve‐specific contexts. ⑥ Yersinia infection: Infection by Yersinia bacteria directly activates caspase‐8, triggering GSDMD‐dependent pyroptosis. This pathway's role in PNS is currently supported by indirect evidence from macrophage models and requires further direct validation in neuronal contexts. ⑦ GSDMB‐dependent noncanonical route: Cytosolic LPS can trigger the formation of GSDMB pores, which facilitate the activation of human caspase‐4/5 or murine caspase‐11. The role of this pathway in the PNS is currently speculative, with supporting evidence from blood–brain barrier studies (LPS‐caspase‐4/11 axis) and limited direct neuronal data. ⑧ Inflammasome‐augmented noncanonical route: Cytosolic LPS‐activated caspase‐4/5/11 can engage inflammasome components to amplify GSDMD cleavage. The crosstalk between caspase‐4/5/11 and inflammasomes is experimentally validated in blood–brain barrier models, while its role in PNS neuroinflammation remains to be fully characterized. ⑨ Direct noncanonical route: Cytosolic LPS directly binds and activates human caspase‐4/5 or murine caspase‐11, leading to GSDMD cleavage, potentially relevant in PNS infections; ⑩ Mutant GSDME Trigger: A GSDME‐N‐terminal mutant can initiate an intrinsic apoptotic cascade involving caspase‐9 and caspase‐3, which ultimately converges on GSDMD activation. Based on in vitro models, the physiological relevance of intact PNS requires confirmation. This figure integrates pathways with varying levels of experimental support in the peripheral nervous system. Pathways 1 and 2 are supported by direct evidence from PN models. Pathways 3–9 are primarily defined in nonneuronal contexts (e.g., immunology, epithelial biology), and their specific roles in PN remain hypothetical and crucial future research directions. Pathway 10 serves as a proof‐of‐concept for cell death crosstalk. ASC, apoptosis‐associated speck‐like protein containing a CARD; CCI, chronic constriction injury; CFA, complete Freund's adjuvant; DAMP, damage‐associated molecular pattern; GSDMD, gasdermin D; GSDMD‐NT, GSDMD N‐terminal fragment; IL, interleukin; LPS, lipopolysaccharide; NF‐κB, nuclear factor kappa‐light‐chain‐enhancer of activated B cells; PAMP, pathogen‐associated molecular pattern; Pro‐Casp, procaspase; TNF, tumor necrosis factor

Text mining of the figure suggests these Homo sapiens genes: TNF, AIM2, GSDMB, CASP1, TRADD, CASP9, CASP3, GSDMD
